Reaction: (E)-isoeugenol (MNXM1368861) + O2 (MNXM735438) = vanillin (MNXM754) + acetaldehyde (MNXM75)
Mass and charge balanced.

The same reaction in each source database:
- KEGG: Isoeugenol + Oxygen <=> 4-Hydroxy-3-methoxy-benzaldehyde + Acetaldehyde
- MetaCyc: isoeugenol + dioxygen => vanillin + acetaldehyde
- Rhea: (E)-isoeugenol + O2 = vanillin + acetaldehyde

Names: isoeugenol:oxygen 7,8-oxidoreductase (bond-cleaving); isoeugenol monooxygenase
EC numbers: 1.13.11.88 (isoeugenol monooxygenase)
Source identifiers: KEGG R12302, MetaCyc RXN-20092, Rhea 58068
MetaNetX MNXR171034
